*Streptomycin Biosynthesis in Trypanosoma cruzi Dm28c
Subsystem of iIS312_Amastigote, a genome-scale metabolic model of Trypanosoma cruzi Dm28c. It holds 1 reaction and 1 gene.

1. Myo-Inositol-1-phosphate synthase (MI1PSB)
   Beta D glucose 6 phosphate C6H11O9P => 1D-myo-Inositol 1-phosphate  (cytosol)
   Genes: TCDM_08270